Pathway figure: Schematic representation of metabolic reprogramming caused by the DAPAT mutation during diurnal cycle
Paper: An L,L-diaminopimelate aminotransferase mutation leads to metabolic shifts and growth inhibition in Arabidopsis. João Henrique F Cavalcanti, et al. J Exp Bot. 2018 Dec 1;69(22):5489-5506. PMC6255705, F9
Candidate Homo sapiens genes, from OCR of the figure and alias matching: GAD1, CS, D2HGDH

Caption: Schematic representation of metabolic reprogramming caused by the DAPAT mutation during diurnal cycle. Despite lower stomatal conductance, biochemical changes were responsible for lower photosynthesis, including an impact on carbohydrate metabolism resulting in putative energy deprivation and further accumulation of protein and amino acids, leading to C/N imbalance, which seems to be associated with the dwarfism phenotype in dapat plants. In order to obtain a metabolic adjustment, we postulate a hypothetical model in which malate is hyper-accumulated at the end of day (ED). Malate is further oxidized during the night by an alternative pathway associated with the cytosolic malic enzyme 2 to generated pyruvate and, thus, to sustain mitochondrial dark respiration at similar level when compared with WT plants. Furthermore, higher turnover of both protein and amino acids in dapat plants acts as a source for alternative respiration mediated by the ETF–ETFQO complex and dehydrogenases such as IVDH and D2HGDH. Data obtained from the transcriptome, proteome, and metabolome were integrated to build the mechanism described here. Rectangles represent transcript data; circles represent protein data, and underlined names represent metabolite data. Increased and reduced levels from the data obtained are shown in black uppercase and grey lowercase letters, respectively. Abbreviations: Cb6f, complex b6/f; CS, citrate synthase; cME2, cytosolic malic enzyme 2; D2HGDH, D-2-hydroxyglutarate dehydrogenase; DAPAT, L-L-diaminopimelate aminotransferase; ETF–ETFQO, electron-transfer flavoprotein–electron-transfer flavoprotein: ubiquinone oxidoredutase; GAD1, glutamate decarboxylase; GADPH, glyceraldehyde-3-phosphate dehydrogenase; IVDH, isovaleryl-CoA dehydrogenase; PRK, phosphoribulokinase; PSI, photosystem I; PSII, photosystem 2; TRX, thioredoxin; WT, wild type.
